2,5-furan dicarboxylate (cpd24182) in ModelSEED biochemistry

formula C6H2O5, charge -2, mass 156.0; SMILES O=C([O-])c1ccc(C(=O)[O-])o1; InChIKey CHTHALBTIRVDBM-UHFFFAOYSA-L

Synonyms: 2,5-Furandicarboxylate; 2,5-dicarboxyfuran; 2,5-furan dicarboxylic acid; furan-2,5-dicarboxylate

KEGG C20450; MetaCyc CPD-14105; ChEBI 83389

Formed in:
- H2O + O2 + 5-formyl-2-furoate => H2O2 + H+ + 2,5-furan dicarboxylate (rxn23377)
- O2 + 2-carboxy-5-(dihydroxymethyl)furan => H2O2 + H+ + 2,5-furan dicarboxylate (rxn41778)
- 2 H2O + 3 O2 + HMF => 3 H2O2 + 2 H+ + 2,5-furan dicarboxylate (rxn47004, EC 1.1.3.47)
- 2 H2O + (2,5-ethylene furandicarboxylate)(n) <=> 2 H+ + 1,2-Ethanediol + 2,5-furan dicarboxylate + (2,5-ethylene furandicarboxylate)(n-1) (rxn51578)
Consumed in:
- H+ + 2,5-furan dicarboxylate <=> CO2 + 2-Furoate (rxn23378)